Organism: Sphaerobacter thermophilus (strain ATCC 49802 / DSM 20745 / KCCM 41009 / NCIMB 13125 / S 6022)

Member: Phosphoenolpyruvate guanylyltransferase, gene fbiD (Sthe_2612), UniProt D1C883, EC 2.7.7.105
  phosphoenolpyruvate + GTP + H(+) = enolpyruvoyl-2-diphospho-5'-guanosine + diphosphate [RHEA:30519]
  Evidence for the pathway: by sequence model

Pathway: coenzyme F420 biosynthesis (cofactor biosynthesis) in Sphaerobacter thermophilus (strain ATCC 49802 / DSM 20745 / KCCM 41009 / NCIMB 13125 / S 6022).
